Molybdopterin biosynthesis in Azospirillum brasilense

Class: Cofactor biosynthesis

Member: Cyclic pyranopterin monophosphate synthase, gene moaC, UniProt P26944, EC 4.6.1.17
  (8S)-3',8-cyclo-7,8-dihydroguanosine 5'-triphosphate = cyclic pyranopterin phosphate + diphosphate [RHEA:49580]
  Evidence for the pathway: by similarity
